Relations of Homo sapiens ALDH1B1 in PathBank, through Pathway Commons
The pairs below are inferred automatically from reactions and complexes. Any citations are for those, not for the pair itself.

ALDH1B1 catalyses a step that follows the step catalysed by ALDH4A1; ECHS1 [PMID 12654921, 20195903, 20490924]; HADH [PMID 12654921, 20195903, 20490924]; HADHA; HADHB [PMID 3597357, 4062874, 10453733, 10502673, 11047755]; HSD17B10; MDH2.
ALDH1B1 catalyses a step that precedes the step catalysed by HADH [PMID 12654921, 20195903, 20490924]; HADHA; HADHB [PMID 3597357, 4062874, 10453733, 10502673, 11047755]; HSD17B10; MDH2; SOD1; SOD2; SOD3.